Automatic matches of the figure's words to Homo sapiens gene names (unchecked): TPK1, MAF1, RRN3, MT-TA

Caption: Nutrient control of ribosomal gene expression. Ribosomal gene expression involves RNA polymerase (Pol) I for expression of rRNA, Pol II for expression of RPs and ribosome biogenesis (RiBi) factors, and Pol III for tRNA and small nuclear (5S) RNA. Different nutrient-sensing pathways are involved. Glucose sensing by Gpr1 activates the cAMP-PKA pathway, which stimulates ribosome biogenesis through effects on the three polymerases. The presence of preferred nitrogen sources impinges on this pathway via TORC1 and its downstream kinase Sch9. Pol I-dependent expression is positively regulated via interaction of Rrn3 with Pol I. TORC1 stabilizes this interaction. Glucose may stimulate Pol I-dependent transcription through PKA control of the level of Rrn3. Pol II-dependent expression is positively regulated by Sfp1 and Fhl1. Upon nutrient deprivation, the Crf1 inhibitor competes with the co-activator Ifh1 for binding to Fhl1, which causes inactivation of the latter. TORC1 prevents Crf1 nuclear shuttling, whereas Yak1 favors it. Sfp1 stimulates Pol II-dependent expression and is positively regulated by TorC1 via Sch9. Pol III-dependent expression is negatively regulated by Maf1. PKA phosphorylates Maf1, which prevents entrance of Maf1 into the nucleus and thus allows Pol III-directed gene expression.
Paper: Nutrient sensing and signaling in the yeast Saccharomyces cerevisiae. Michaela Conrad, et al. FEMS Microbiol Rev. 2014 Mar;38(2):254-299. PMC4238866, F10
Pathway figure: Nutrient sensing and signaling in the yeast Saccharomyces cerevisiae
